# dihydrobenzophenanthridine oxidase
EC 1.5.3.12
Class: Oxidoreductases > Acting on the CH-NH group of donors > With oxygen as acceptor
Systematic name: dihydrobenzophenanthridine:oxygen oxidoreductase

Reaction
* (1) dihydrosanguinarine + O2 = sanguinarine + H2O2
* (2) dihydrochelirubine + O2 = chelirubine + H2O2
* (3) dihydromacarpine + O2 = macarpine + H2O2

Reactions in KEGG
* Dihydrosanguinarine + Oxygen + H+ <=> Sanguinarine + Hydrogen peroxide (R04703)
* Dihydrochelirubine + Oxygen + H+ <=> Chelirubine + Hydrogen peroxide (R04706)
* Dihydromacarpine + Oxygen + H+ <=> Macarpine + Hydrogen peroxide (R04768)
* Dihydrochelerythrine + Oxygen <=> Chelerythrine + Hydrogen peroxide (R13762)

Substrates
* dihydrosanguinarine; O2; dihydrochelirubine; dihydromacarpine

Products
* sanguinarine; H2O2; chelirubine; macarpine

Pathways
* Isoquinoline alkaloid biosynthesis (map00950)
* Metabolic pathways (map01100)
* Biosynthesis of secondary metabolites (map01110)

Comment
* A CuII enzyme found in higher plants that produces oxidized forms of the benzophenanthridine alkaloids

Orthologs
* tetrahydroprotoberberine oxidase / dihydrobenzophenanthridine oxidase (STOX, DBOX, K22089)

History
* EC 1.5.3.12 created 1999

References
* Schumacher HM and Zenk MH. Partial purification and characterization of dihydrobenzophenanthridine oxidase from Eschscholtzia californica cell suspension cultures. Plant Cell Rep 7:43-6 (1988) PMID:24241413
* Arakawa H et al. Purification and characterization of dihydrobenzophenanthridine oxidase from elicited Sanguinaria canadensis cell cultures. Arch Biochem Biophys 299:1-7 (1992) PMID:1444440
